MNXR112793: (2S,3S)-3-hydroxyarginine hydrolyase (cyclizing, (2S,3R)-capreomycidine-forming)

Reaction: (2S,3S)-hydroxyarginine (MNXM10807) = (2S,3R)-capreomycidine (MNXM30936) + H2O (WATER)
Mass and charge balanced.
Compounds:
- (2S,3S)-hydroxyarginine (MNXM10807; chebi:73938), C6H15N4O3, charge 1, SMILES NC(=[NH2+])NCC[C@H](O)[C@H]([NH3+])C(=O)[O-]
- (2S,3R)-capreomycidine (MNXM30936; chebi:75665), C6H13N4O2, charge 1, SMILES [NH2+]=C1NCC[C@H]([C@H]([NH3+])C(=O)[O-])N1
- H2O (WATER; mnx:WATER), H2O, charge 0, SMILES [H]O[H]
EC numbers: 4.2.1.145 (capreomycidine synthase)

The same reaction in each source database:
- KEGG R09364 ((2S,3S)-3-hydroxyarginine hydrolyase (cyclizing, (2S,3R)-capreomycidine-forming)): beta-Hydroxyarginine <=> L-Capreomycidine + H2O
- MetaCyc RXN-14636: (3S)-3-hydroxy-L-arginine = (2S,3R)-capreo-mycidine 5 + H2O + H+
- Rhea 38159: (2S,3S)-hydroxyarginine = (2S,3R)-capreomycidine + H2O
- ModelSEED rxn16205 ((2S,3S)-hydroxyarginine hydro-lyase (cyclizing, (2S,3R)-capreomycidine-forming); (2S,3S)-3-hydroxyarginine hydrolyase (cyclizing, (2S,3R)-capreomycidine-forming); R09364): beta-Hydroxyarginine = H2O + L-Capreomycidine
